Pathway figure: Ferritin functions as a proinflammatory cytokine via iron-independent PKC-ζ/NFKB-regulated signalling in rat hepatic stellate cells
Paper: Ferritin functions as a proinflammatory cytokine via iron-independent PKC-ζ/NFκB-regulated signalling in rat hepatic stellate cells. Richard G Ruddell, et al. Hepatology. ;49(3):887-900. PMC2701483, Figure 9
Automatic matches of the figure's words to Homo sapiens gene names (unchecked): MAPK11, MAPK9, PIK3CB, PIK3CA, MAPK14, PIK3R5, PIK3R4, MAP2K1, MAPK8, IKBKB, MAPK3, PIK3R6, PIK3CG, MAPK10, MAP2K2, PIK3CD, MAPK13, MAPK1, RELB, RELA, REL, NFKB1, CHUK, NFKB2, PIK3R3, MAPK12, PRKCG

Caption: Φερριτιν βινδσ το υνκνοων ρεχεπτορ εξπρεσσεδ βψ αχτιϖατεδ ρατ HΣX ανδ ρτιμ υλατεσ α σιγναλλινγ χασχαδε τηατ ρεσυλτσ ιν τηε αχτιϖατιον οϕ NΦκB and subsequently enhances the expression of a number of NFκB-responsive genes including, IL-1β, IκBα, ICAM1, RANTES and iNOS. Data presented in this study implicates PI3-kinase, PCKζ, MEK1/2, MAPK and IKKα/β in this signalling cascade. The observed upregulation in gene expression and phosphorylation of the signalling intermediates occurs independently of iron. Dotted arrows indicate the hypothesized sequence of signalling events. IKK, inhibitor kappa B kinase α/β; MAPK, mitogen activated protein kinase; MEK1/2, MAPK ERK kinase 1/2; PI3K, phosphatidylinositol 3 kinase; PKCζ, protein kinase C ζ.
